iRhto1108C (BioModels MODEL2408140001): Benzoate degradation
Organism: an unnamed organism
8 reactions and 9 genes.
The model assigns no subsystems; reactions are grouped by the KEGG pathway of their KEGG reaction, so a group may be only a fragment of its pathway.

reaction | equation | compartment | EC | gene rule | PMID
acetyl-CoA C-acetyltransferase | 2 acetyl-CoA => acetoacetyl-CoA + coenzyme A | cytoplasm | 2.3.1.9 | ERG10 | -
3-hydroxybutyryl-CoA dehydrogenase | (S)-3-Hydroxybutanoyl-CoA + NADP(+) <=> acetoacetyl-CoA + H+ + NADPH | cytoplasm | 1.1.1.157 | rt6812 | -
acetyl-CoA C-acyltransferase (acetyl-CoA) | acetoacetyl-CoA + coenzyme A => 2 acetyl-CoA | peroxisome | 2.3.1.9 | POT1 or POTx2_rt or POTx3_rt | -
3-oxoadipate CoA-transferase | 3-Oxoadipate + H+ + succinyl-CoA <=> 3-Oxoadipyl-CoA + succinate | mitochondrion | 2.8.3.6 | rt4722 | -
benzoate,NADPH:oxygen oxidoreductase | benzoate + H+ + NADPH + oxygen => 4-hydroxybenzoate + H2O + NADP(+) | cytoplasm | - | PSO2 | -
3-carboxymuconate cyclase | 3-carboxy-2,5-dihydro-5-oxofuran-2-acetate <=> 3-carboxy-cis,cis-muconate + H+ | cytoplasm | 5.5.1.5 | rt5764 | -
catechol 1,2-dioxygenase | Catechol + oxygen => 2 H+ + cis,cis-muconate | cytoplasm | 1.13.11.1 | rt0267 | -
4-hydroxybenzoate formation | 4-hydroxybenzoyl-CoA + H2O => 4-hydroxybenzoate + coenzyme A + H+ | cytoplasm | 3.1.2.23 | unknown gene | -

Genes: ERG10, POT1, POTx2_rt, POTx3_rt, rt4722, PSO2, rt5764, rt6812, rt0267